3-(phenylsulfonyl)-4-(2-(4-(2-(3,7,11-trimethyldodeca-2,6,10-trienylthio)benzoyl)piperazin-1-yl)ethoxy)-1,2,5-oxadiazole-2-oxide
Mus musculus, Comparative Toxicogenomics Database, MeSH C559860

3-(phenylsulfonyl)-4-(2-(4-(2-(3,7,11-trimethyldodeca-2,6,10-trienylthio)benzoyl)piperazin-1-yl)ethoxy)-1,2,5-oxadiazole-2-oxide results in decreased phosphorylation of protein:
- Akt1, Mapk1, Mapk3, Raf1 (PMID 21504204)
